Reaction: (2E,6E)-farnesyl-diphosphate diphosphate-lyase (7-epi-sesquithujene-forming)
KEGG reaction R09901

## Equation
trans,trans-Farnesyl diphosphate <=> 7-epi-Sesquithujene + Diphosphate

## Compounds
Diphosphate (C00013, H4P2O7)
trans,trans-Farnesyl diphosphate (C00448, C15H28O7P2)
7-epi-Sesquithujene (C20177, C15H24)

## Substrate-product pairs
trans,trans-Farnesyl diphosphate / 7-epi-Sesquithujene (RC02705)

## Enzymes
7-epi-sesquithujene synthase (EC 4.2.3.101)

## Cross-references
RHEA: 31998
